Pathway figure: NLRP3 Inflammasome in Alzheimer’s Disease and Potential Therapeutic Targets
Paper: The Role of NLRP3 Inflammasome in Alzheimer’s Disease and Potential Therapeutic Targets. Tao Liang, et al. Front Pharmacol. 2022;13:845185. PMC8889079, F1
Possible Homo sapiens genes, matched automatically to the figure's text: MYD88, NLRP3, GSDMD

Caption: A schematic diagram of the association between NLRP3 inflammasome activation and AD pathogenesis. Both Aβ oligomers and Tau aggregates are involved in the inflammatory response of AD. Fibrillar Aβ species are regarded as PAMPs that triggers NF-κB activation through pattern recognition receptors (such as TLRs) to elevate inflammasome components NLRP3 and pro-IL-1β. NLRP3, ASC, and pro-caspase-1 assemble together to form the NLRP3 inflammasome, which subsequently activates caspase-1, cleaves pro-IL-1β to produce the active form of IL-1β and secretes it extracellularly. In addition, phagocytosis of soluble Aβ also triggers lysosome leakage and consequently results in the emission of cathepsin B, which leads to NLRP3 inflammasome activation. Furthermore, Aβ oligomers can act as damaging stimulis to induce mitochondrial dysfunction, causing the production and accumulation of ROS, release of mtDNA, or cardiolipin externalization, which activates the NLRP3 inflammasome. Autophagy can not only clear Aβ, but also clear NLRP3, ASC and pro-caspase-1 inflammasome-related protein molecules. Mitophagy can selectively remove impaired mitochondria and relieve the release of damaging molecules within mitochondria. Therefore, autophagy and mitophagy can negatively regulate the activation of NLRP3. Aβ also indirectly regulate the activation of the NLRP3 inflammasome through the autophagy or mitophagy pathway. Moreover, the activation of NLRP3 inflammasome inhibits the phagocytosis of Aβ by glial cells, which contributes to the deposition of Aβ and facilitates the formation of Aβ plaques. In conclusion, Aβ can activate the NLRP3 inflammasome through different pathways. However, once the NLRP3 inflammasome is activated, it in turn increases the deposition of Aβ and the formation of Aβ plaque, which forms a positive feedback loop that amplifies Aβ pathogenic effect. Similar to the role of Aβ, Tau is regarded as an endogenous dangerous molecule that can activate the NLRP3 inflammasome. After the NLRP3 inflammasome is activated, it increases the activity of Tau kinase and phosphorylase, and facilitates the phosphorylation and aggregation of Tau, thereby also forming a positive feedback loop. Persistent activation of the NLRP3 inflammasome triggered by Aβ and Tau contributes to the development of chronic neuroinflammation, which ultimately leads to the neuronal loss and cognitive impairment. AD: Alzheimer’s disease; Aβ: amyoid β; PAMPs: pathogen-associated molecular patterns; TLRs: Toll-like receptors; NF-κB: nuclear factor kappa B; NLRP3: nucleotide-binding oligomerization domain-like receptor pyrin domain-containing 3; ASC: apoptosis-associated speck-like protein containing a CARD; ROS: reactive oxygen species; mtROS: mitochondrial ROS; mtDNA: mitochondrial DNA; MyD88: myeloid differentiation factor 88; GSDMD: gasdermin D.
